General biosynthetic pathway of phenylpropanoid and flavonoid structures
Carbon Fluxes between Primary Metabolism and Phenolic Pathway in Plant Tissues under Stress. Sofia Caretto, et al. Int J Mol Sci. 2015 Nov;16(11):26378-26394. PMC4661826, F1

General biosynthetic pathway of phenylpropanoid and flavonoid structures. PAL, phenylalanine ammonia-lyase; C4H, cinnamate-4-hydroxylase; 4CL, 4-coumaroyl:CoA-ligase; CHS, chalcone synthase; CHI, chalcone isomerase; ANS, anthocyanidin synthase; DFR, dihydroflavonol reductase; FS, flavone synthase; FLS, flavonol synthase; F3H, flavanone 3-hydroxylase; IFS, isoflavone synthase; ANR, anthocyanidin reductase; LAR, leucoanthocyanidin reductase (redrawn from [] with permission of Elsevier).
